ModelSEED model template for archaea, version 6. Each reaction is followed by the functional roles that bring it into a model.

L-Glutamate <=> D-Glutamate (rxn00193; conditional)
  requires: Glutamate racemase (EC 5.1.1.3)
H2O + O2 + D-Glutamate => NH3 + 2-Oxoglutarate + H2O2 (rxn00210; conditional)
L-Glutamine <=> D-Glutamine (rxn00417; conditional)
H2O + D-Glutamine <=> NH3 + D-Glutamate (rxn01153; conditional)
D-Glutamate <=> H2O + 5-Oxo-D-proline (rxn01157; conditional)
ATP + L-Alanine + UDP-MurNAc => ADP + Phosphate + H+ + UDP-N-acetylmuramoyl-L-alanine (rxn02286; conditional)
  requires: UDP-N-acetylmuramate--alanine ligase (EC 6.3.2.8) OR UDP-N-acetylmuramate---L-alanine ligase (EC 6.3.2.8)
ATP + D-Glutamate + UDP-N-acetylmuramoyl-L-alanine => ADP + Phosphate + H+ + UDP-N-acetylmuramoyl-L-alanyl-D-glutamate (rxn02008; conditional)
  requires: UDP-N-acetylmuramoylalanine--D-glutamate ligase (EC 6.3.2.9) OR UDP-N-acetylmuramoyl-L-alanine---D-glutamate ligase (EC 6.3.2.9)

These steps belong to the pathway D-Glutamine and D-glutamate metabolism.